# Prednisone
KEGG drug group DG00094

Class:
  Anti-inflammatory
  DG01955  Corticosteroid
  DG02068  Glucocorticoid

Members:
  C07370  Prednisone
  D00473  Prednisone (USP)  <US>
  D08416  Prednisone acetate

Comment:
  ATC code: A07EA03 H02AB07
